Phenylalanine, tyrosine and tryptophan biosynthesis in Lactiplantibacillus plantarum
Subsystem of Koduru2022 - Lactobacillus plantarum ATCC8014 (BioModels MODEL2210190006), a genome-scale metabolic model of Lactiplantibacillus plantarum. It holds 34 reactions and 30 genes.

1. 3-deoxy-D-arabino-heptulosonate 7-phosphate synthetase, EC 2.5.1.54
   D-Erythrose 4-phosphate + H2O + Phosphoenolpyruvate -> 2-Dehydro-3-deoxy-D-arabino-heptonate 7-phosphate + Phosphate  (cytoplasm)
   Genes: COBRAProtein154 [CS400_RS04630]

2. 3-dehydroquinate synthase, EC 4.2.3.4
   2-Dehydro-3-deoxy-D-arabino-heptonate 7-phosphate -> 3-Dehydroquinate + Phosphate  (cytoplasm)
   Genes: COBRAProtein229 [CS400_RS04635]

3. 3-dehydroquinate dehydratase, EC 4.2.1.10
   3-Dehydroquinate <-> 3-Dehydroshikimate + H2O  (cytoplasm)
   Genes: COBRAProtein227 [CS400_RS11745] or COBRAProtein228 [CS400_RS14605]

4. shikimate dehdrogenase, EC 1.1.1.25
   3-Dehydroshikimate + H+ + NADPH <-> NADP+ + Shikimate  (cytoplasm)
   Genes: COBRAProtein664 [CS400_RS04625] or COBRAProtein666 [CS400_RS14625] or COBRAProtein667 [CS400_RS14630] or COBRAProtein665 [CS400_RS14610]

5. shikimate kinase, EC 2.7.1.71
   ATP + Shikimate -> ADP + H+ + Shikimate 5-phosphate  (cytoplasm)
   Genes: COBRAProtein668 [CS400_RS08755]

6. 3-phosphoshikimate 1-carboxyvinyltransferase, EC 2.5.1.19
   Phosphoenolpyruvate + Shikimate 5-phosphate <-> 5-O-(1-Carboxyvinyl)-3-phosphoshikimate + Phosphate  (cytoplasm)
   Genes: COBRAProtein607 [CS400_RS08765]

7. chorismate synthase, EC 4.2.3.5
   5-O-(1-Carboxyvinyl)-3-phosphoshikimate -> Chorismate + Phosphate  (cytoplasm)
   Genes: COBRAProtein155 [CS400_RS08775]

8. anthranilate synthase, EC 4.1.3.27
   Chorismate + L-Glutamine -> Anthranilate + L-Glutamate + H+ + Pyruvate  (cytoplasm)
   Genes: COBRAProtein93 [CS400_RS07215]

9. anthranilate phosphoribosyltransferase, EC 2.4.2.18
   Anthranilate + 5-Phospho-alpha-D-ribose 1-diphosphate -> Diphosphate + N-(5-Phospho-D-ribosyl)anthranilate  (cytoplasm)
   Genes: COBRAProtein92 [CS400_RS07220]

10. Phosphoribosylanthranilate isomerase, EC 5.3.1.24
   1-(2-Carboxyphenylamino)-1-deoxy-D-ribulose 5-phosphate <-> N-(5-Phospho-D-ribosyl)anthranilate  (cytoplasm)
   Genes: COBRAProtein828 [CS400_RS07230]

11. phenylalanine transaminase, EC 2.6.1.58
   2-Oxoglutarate + L-Phenylalanine <-> L-Glutamate + Phenylpyruvate  (cytoplasm)
   Genes: COBRAProtein82 [CS400_RS05595] or COBRAProtein83 [CS400_RS11265] or COBRAProtein112 [CS400_RS07595] or COBRAProtein391 [CS400_RS10760]

12. tyrosine transaminase, EC 2.6.1.5
   2-Oxoglutarate + L-Tyrosine <-> 3-(4-Hydroxyphenyl)pyruvate + L-Glutamate  (cytoplasm)
   Genes: COBRAProtein391 [CS400_RS10760]

13. aromatic amino acid aminotransferase tyrosine, EC 2.6.1.5
   4-Methyl-2-oxopentanoate + L-Tyrosine <-> 3-(4-Hydroxyphenyl)pyruvate + L-Leucine  (cytoplasm)
   Genes: COBRAProtein599 [CS400_RS10765]

14. aromatic amino acid aminotransferase tyrosine, EC 2.6.1.5
   (S)-3-Methyl-2-oxopentanoate + L-Tyrosine <-> 3-(4-Hydroxyphenyl)pyruvate + L-Isoleucine  (cytoplasm)
   Genes: COBRAProtein597 [CS400_RS10770]

15. aromatic amino acid aminotransferase tyrosine, EC 2.6.1.5
   Indolepyruvate + L-Tyrosine <-> 3-(4-Hydroxyphenyl)pyruvate + L-Tryptophan  (cytoplasm)
   Genes: COBRAProtein394 [CS400_RS10775]

16. aromatic amino acid aminotransferase tyrosine
   Phenylpyruvate + L-Tyrosine <-> 3-(4-Hydroxyphenyl)pyruvate + L-Phenylalanine  (cytoplasm)
   Genes: COBRAProtein82 [CS400_RS05595] or COBRAProtein112 [CS400_RS07595] or COBRAProtein391 [CS400_RS10760]

17. aromatic amino acid aminotransferase phenylalanine, EC 2.6.1.58
   4-Methyl-2-oxopentanoate + L-Phenylalanine <-> L-Leucine + Phenylpyruvate  (cytoplasm)
   Genes: COBRAProtein391 [CS400_RS10760]

18. aromatic amino acid aminotransferase tryptophan, EC 2.6.1.27
   4-Methyl-2-oxopentanoate + L-Tryptophan <-> Indolepyruvate + L-Leucine  (cytoplasm)
   Genes: COBRAProtein82 [CS400_RS05595] or COBRAProtein112 [CS400_RS07595] or COBRAProtein391 [CS400_RS10760]

19. aromatic amino acid aminotransferase phenylalanine, EC 2.6.1.58
   Indolepyruvate + L-Phenylalanine <-> Phenylpyruvate + L-Tryptophan  (cytoplasm)
   Genes: COBRAProtein391 [CS400_RS10760]

20. aromatic amino acid aminotransferase phenylalanine, EC 2.6.1.58
   (S)-3-Methyl-2-oxopentanoate + L-Phenylalanine <-> L-Isoleucine + Phenylpyruvate  (cytoplasm)
   Genes: COBRAProtein391 [CS400_RS10760]

21. aromatic amino acid aminotransferase tryptophan, EC 2.6.1.27
   (S)-3-Methyl-2-oxopentanoate + L-Tryptophan <-> L-Isoleucine + Indolepyruvate  (cytoplasm)
   Genes: COBRAProtein82 [CS400_RS05595] or COBRAProtein112 [CS400_RS07595] or COBRAProtein391 [CS400_RS10760]

22. Phenylpyruvate decarboxylase, EC 4.1.1.43
   H+ + Phenylpyruvate -> CO2 + Phenylacetaldehyde  (cytoplasm)
   Genes: COBRAProtein163 [CS400_RS15360]

23. phenylpyruvate oxidation (chemical)
   O2 + Phenylpyruvate -> Benzaldehyde + H+ + Oxalate  (cytoplasm)

24. aromatic amino acid aminotransferase, EC 2.6.1.57
   L-Glutamate + keto-Phenylpyruvate <-> 2-Oxoglutarate + L-Phenylalanine  (cytoplasm)
   Genes: COBRAProtein773 [CS400_RS13440] or COBRAProtein82 [CS400_RS05595]

25. chorismate mutase, EC 5.4.99.5
   Chorismate -> Prephenate  (cytoplasm)
   Genes: COBRAProtein154 [CS400_RS04630]

26. Prephenate dehydratase, EC 4.2.1.51
   H+ + Prephenate -> CO2 + H2O + Phenylpyruvate  (cytoplasm)
   Genes: COBRAProtein570 [CS400_RS08770]

27. prephenate dehydrogenase, EC 1.3.1.12
   NAD+ + Prephenate -> 3-(4-Hydroxyphenyl)pyruvate + CO2 + NADH  (cytoplasm)
   Genes: COBRAProtein592 [CS400_RS08760]

28. L arogenate 2 oxoglutarate aminotransferase
   L-Arogenate + Oxaloacetate <-> L-Aspartate + Prephenate  (cytoplasm)
   Genes: COBRAProtein82 [CS400_RS05595]

29. shikimate:NAD+ 3-oxidoreductase, EC 1.1.1.282
   3-Dehydroshikimate + H+ + NADH -> NAD+ + Shikimate  (cytoplasm)
   Genes: COBRAProtein664 [CS400_RS04625]

30. indole-3-glycerol-phosphate synthase, EC 4.1.1.48
   1-(2-Carboxyphenylamino)-1-deoxy-D-ribulose 5-phosphate + H+ -> C-(3-Indolyl)-glycerol 3-phosphate + CO2 + H2O  (cytoplasm)
   Genes: COBRAProtein396 [CS400_RS07225]

31. indole-3-glycerol-phosphate lyase, EC 4.2.1.20
   C-(3-Indolyl)-glycerol 3-phosphate <-> Glyceraldehyde 3-phosphate + Indole  (cytoplasm)
   Genes: COBRAProtein740 [CS400_RS07235] and COBRAProtein741 [CS400_RS07240]

32. tryptophan synthase subunit beta, EC 4.2.1.20
   Indole + L-Serine -> H2O + L-Tryptophan  (cytoplasm)
   Genes: COBRAProtein740 [CS400_RS07235] and COBRAProtein741 [CS400_RS07240]

33. Indole 3 acetamide amidohydrolase, EC 3.5.1.4
   H2O + Indole 3 acetamide -> Indole 3 acetate + Ammonium  (cytoplasm)
   Genes: COBRAProtein749 [CS400_RS01830]

34. 2-keto-4-pentenoate hydratase, EC 4.2.1.80
   H2O + 2-Oxopent-4-enoate <-> 4-Hydroxy-2-oxopentanoate  (cytoplasm)
   Genes: COBRAProtein12 [CS400_RS15365]

Genes: COBRAProtein92, COBRAProtein93, COBRAProtein154, COBRAProtein155, COBRAProtein227, COBRAProtein228, COBRAProtein229, COBRAProtein396, COBRAProtein570, COBRAProtein82, COBRAProtein83, COBRAProtein112, COBRAProtein391, COBRAProtein163, COBRAProtein592, COBRAProtein607, COBRAProtein664, COBRAProtein666, COBRAProtein667, COBRAProtein665, COBRAProtein668, COBRAProtein599, COBRAProtein597, COBRAProtein394, COBRAProtein740, COBRAProtein741, COBRAProtein749, COBRAProtein773, COBRAProtein12, COBRAProtein828